Candidate Homo sapiens genes, from OCR of the figure and alias matching: CD44, TAM, SPP1, MTOR

Caption: The role of SPP1 in TME cells and its impact on tumor progression. SPP1 affects TAMs and CAFs by activating their respective signaling pathways, promoting an immunosuppressive microenvironment, which reduces T cell activity and proliferation. SPP1 also influences CSCs, increasing MMP secretion and driving changes in the tumor extracellular matrix
Paper: SPP1 regulates tumor progression through modulation of signaling pathways and the tumor microenvironment. Yang Feng, et al. Discov Oncol. 2026 Dec;17(NA). PMC12819960, F1
Pathway figure: SPP1 in TME cells and its impact on tumor progression
